Pathway figure: Properties of Leukemic Stem Cells in Regulating Drug Resistance in Acute and Chronic Myeloid Leukemias
Paper: Properties of Leukemic Stem Cells in Regulating Drug Resistance in Acute and Chronic Myeloid Leukemias. Xingjian Zhai, et al. Biomedicines. 2022 Aug;10(8):1841. PMC9405586, F1
Candidate Homo sapiens genes, from OCR of the figure and alias matching: CD44, SOAT1, STAT1, STAT2, STAT3, STAT4, STAT6, STAT5A, STAT5B, PIK3CA, PIK3CB, PIK3CD, PIK3CG, PIK3R3, PIK3R4, PIK3R5, PIK3R6, PIK3R1, PIK3R2, AKT1, AKT2, AKT3, ITGA1, ITGA10, ITGA11, ITGA2, ITGA2B, ITGA3, ITGA4, ITGA5, ITGA6, ITGA7, ITGA8, ITGA9, ITGAD, ITGAE, ITGAL, ITGAM, ITGAV, ITGAX, ITGB1, ITGB2, ITGB3, ITGB4, ITGB5, ITGB6, ITGB7, ITGB8, ITGBL1

Caption: Stromal cellular signaling facilitates leukemic stem cell (LSC) survival, quiescence, and drug resistance. LSCs engage in bidirectional crosstalk with multiple BM cellular constituents. E-selectin expressed on the surface of endothelial cells interacts with CD44 on LSCs to drive LSC homing and retention in the protective BM microenvironment, sheltering LSCs from therapeutic insults. Furthermore, endothelial cells also release microRNA (miRNA)-containing extracellular vesicles to further enrich the quiescence phenotype of LSCs. Osteoblasts primarily release proinflammatory cytokines that lead to the transcription of genes implicated in LSC survival, self-renewal, and quiescence. Mesenchymal stromal cells are known to physically transfer mitochondria to LSCs via nanotubes to repair and replace damaged mitochondria with new ones inside LSCs, potentially helping LSCs evade apoptosis. Mesenchymal stromal cells can also activate pro-survival integrin-mediated signaling in LSCs, involving the PI3K/AKT pathway. Moreover, adipocytes assist in the rewiring of LSC metabolism, supplying free fatty acids to fuel oxidative phosphorylation, a known metabolic dependency of LSCs.
